# BCL10+CARD11+MALT1
Organism: Homo sapiens
Identifier: complex of O95999_Q9BXL7_Q9UDY8

Regulation collected from pathway and interaction resources:
Binding partners, no direction known: CSNK1A1 [SPIKE; PMID 19118383]

Intercellular roles and location: intracellular